ENB1 (SGD:S000005518)
Organism: Saccharomyces cerevisiae S288C
Type: Gene Ontology causal activity model

Annotated activities:
- ENB1 has ferric-enterobactin transmembrane transporter activity [PMID 10831226]
- ENB1 acts in ferric-enterobactin import into cell [PMID 10831226]
Other statements:
- ENB1 (located in cell periphery) [PMID 26928762]
- ENB1 (located in cellular bud membrane) [PMID 17714436]
- ENB1 (located in fungal-type vacuole) [PMID 26928762]
- ENB1 (located in plasma membrane) [PMID 17714436]